CMP-N-acetylneuraminate biosynthesis II (bacteria)

Organisms with evidence: Neisseria meningitidis serogroup B, Rattus norvegicus, Escherichia coli K1, Mus musculus
Source: MetaCyc

Steps:
1. UDP-N-acetyl-α-D-glucosamine + H2O => N-acetyl-α-D-mannosamine + UDP + H+ (EC 3.2.1.183; RXN-9987)
   enzyme: UDP-N-acetylglucosamine 2-epimerase [Neisseria meningitidis], encoded by SiaA (Q79DN7)
   enzyme: UDP-N-acetylglucosamine 2-epimerase [Rattus norvegicus], encoded by Gne (O35826); inhibited by 2',3'-dialdehydo-UDP-α-D-N-acetylglucosamine, CMP-N-acetyl-β-neuraminate (allosteric)
   enzyme: UDP-N-acetylglucosamine 2-epimerase [Escherichia coli K1], encoded by neuC (Q47400)
2. phosphoenolpyruvate + N-acetyl-D-mannosamine + H2O => N-acetyl-β-neuraminate + phosphate (EC 2.5.1.56; N-ACETYLNEURAMINATE-SYNTHASE-RXN)
   enzyme: N-acetylneuraminate synthase [Escherichia coli K1], encoded by neuB (Q46675); inhibited by Cu2+, Ag+, I2, Hg2+, hydroxylamine, semicarbazide, p-chloromercuribenzoate, N-bromosuccinimide
   enzyme: N-acetylneuraminate synthase [Neisseria meningitidis], encoded by siaC (Q7DDU0); cofactors: Mn2+
3. N-acetyl-β-neuraminate + CTP => CMP-N-acetyl-β-neuraminate + diphosphate (EC 2.7.7.43; RXN-9990)
   enzyme: cytidine 5'-monophosphate N-acetylneuraminate synthetase [Mus musculus], encoded by Cmas (Q99KK2)
   enzyme: cytidine 5'-monophosphate N-acetylneuraminate synthetase [Escherichia coli K1], encoded by neuA (P13266); cofactors: Mg2+, Mn2+; located in cytosol
   enzyme: cytidine 5'-monophosphate N-acetylneuraminate synthetase [Rattus norvegicus], encoded by Cmas (P69060); cofactors: Mg2+, Mn2+, Ca2+, Co2+; activated by L-dithiothreitol, 2-mercaptoethanol; inhibited by ammonium sulfate, ATP (competitive), GTP (competitive), Cu2+, Fe2+, UTP (competitive), dTTP (competitive), CMP (competitive), 5,5'-dithio-bis-2-nitrobenzoate, CDP (competitive), p-hydroxymercuribenzoate, CMP-N-acetyl-β-neuraminate, Hg2+, Zn2+, N-ethylmaleimide

Genes (7): SiaA, Gne, neuC, neuB, siaC, Cmas, neuA

Identifier: PWY-6139
Synonyms: CMP-N-acetylneuraminic acid biosynthesis II (bacteria)
Pathway class: CMP-N-acetylneuraminate Biosynthesis
Part of: superpathway of CMP-sialic acids biosynthesis
Linked pathways: UDP-N-acetyl-α-D-glucosamine -> UDP-N-acetyl-D-glucosamine biosynthesis I
Expected taxonomic range: Bacteria
Key reactions: cytidine 5'-monophosphate N-acetylneuraminate synthetase; N-acetylneuraminate synthase; UDP-N-acetylglucosamine 2-epimerase
